PDLIM3: innate immunity interactions
Curated in InnateDB. Organism: Homo sapiens.

- PDLIM3 interacts with ACTN2 (physical association). two hybrid, PMID 25416956